MNXR204870: reaction in the MetaNetX namespace

Reaction: UDP (MNXM1102128) + keratan sulfate II biosynthesis, precursor 10 (MNXM1560638) + H(+) (MNXM1) = UDP-alpha-D-galactose (MNXM1104754) + keratan sulfate II biosynthesis, precursor 9 (MNXM1560646)
Mass and charge balanced.
Compounds:
- UDP (MNXM1102128; chebi:58223), C9H11N2O12P2, charge -3, SMILES O=C1C=CN([C@@H]2O[C@H](COP(=O)([O-])OP(=O)([O-])[O-])[C@@H](O)[C@H]2O)C(=O)N1
- keratan sulfate II biosynthesis, precursor 10 (MNXM1560638; vmhM:ksii_core2_pre10), C84H131N7O67S2, charge -8, SMILES CC([O-])=N[C@@H]1[C@H](OC2[C@@H](CO)O[C@H](OC3[C@@H](CO)OC(OC[C@H](N)C(=O)[O-])[C@H](N=C(C)[O-])[C@H]3O)[C@H](O)[C@H]2O)O[C@@H](CO)[C@H](O[C@]2(C(=O)[O-])C[C@H](O)[C@@H](N=C(C)[O-])[C@H]([C@H](OC3O[C@H](CO)[C@H](OC4O[C@@H](CO)[C@H](OC5O[C@H](CO)[C@H](O[C@@H]6O[C@@H](CO)[C@H](OS(=O)(=O)O[C@H]7O[C@H](CO)[C@H](O[C@@H]8O[C@@H](CO)[C@H](OS(=O)(=O)O[C@H]9O[C@H](CO)[C@H](O)[C@H](O)[C@H]9O)[C@@H](O)[C@@H]8N=C(C)[O-])[C@H](O)[C@H]7O)[C@@H](O)[C@@H]6N=C(C)[O-])[C@H](O)[C@H]5O)[C@@H](O)[C@@H]4N=C(C)[O-])[C@H](O)[C@H]3O)[C@H](O)CO)O2)[C@H]1O
- H(+) (MNXM1; mnx:PROTON), H, charge 1, SMILES [H+]
- UDP-alpha-D-galactose (MNXM1104754; chebi:66914), C15H22N2O17P2, charge -2, SMILES O=C1C=CN([C@@H]2O[C@H](COP(=O)([O-])OP(=O)([O-])O[C@H]3O[C@H](CO)[C@H](O)[C@H](O)[C@H]3O)[C@@H](O)[C@H]2O)C(=O)N1
- keratan sulfate II biosynthesis, precursor 9 (MNXM1560646; vmhM:ksii_core2_pre9), C78H121N7O62S2, charge -8, SMILES CC([O-])=N[C@@H]1[C@H](OC2[C@@H](CO)O[C@H](OC3[C@@H](CO)OC(OC[C@H](N)C(=O)[O-])[C@H](N=C(C)[O-])[C@H]3O)[C@H](O)[C@H]2O)O[C@@H](CO)[C@H](O[C@]2(C(=O)[O-])C[C@H](O)[C@@H](N=C(C)[O-])[C@H]([C@H](OC3O[C@H](CO)[C@H](OC4O[C@@H](CO)[C@H](OC5O[C@H](CO)[C@H](O[C@@H]6O[C@@H](CO)[C@H](OS(=O)(=O)O[C@H]7O[C@H](CO)[C@H](O[C@@H]8O[C@@H](CO)[C@H](OS(=O)(=O)O)[C@@H](O)[C@@H]8N=C(C)[O-])[C@H](O)[C@H]7O)[C@@H](O)[C@@H]6N=C(C)[O-])[C@H](O)[C@H]5O)[C@@H](O)[C@@H]4N=C(C)[O-])[C@H](O)[C@H]3O)[C@H](O)CO)O2)[C@H]1O

The same reaction in each source database:
- VMH G14T5g: UDP-D-galactose(2-) + keratan sulfate II biosynthesis, precursor 9 => h + UDP + keratan sulfate II biosynthesis, precursor 10
